MNXR129952: alternansucrase

Reaction: sucrose (MNXM1104180) + Dextran (MNXM733419) = keto-D-fructose (MNXM1363863) + an alternan (MNXM15973)
Not balanced or not checked.
EC numbers: 2.4.1.140 (alternansucrase)

The same reaction in each source database:
- SABIO-RK 10690: Sucrose + Dextran = D-Fructose + Alternan
